B3GALT2 (Beta-1,3-galactosyltransferase 2, O43825), Homo sapiens
============================================================

Lipid metabolism enzyme curated in SwissLipids (SLP:000000773). Curated reactions: 2.

- N-acetyl-beta-D-glucosaminyl-(1->3)-beta-D-galactosyl-(1->4)-beta-D-glucosyl-(11)-ceramide + UDP-alpha-D-galactose => UDP + H+ + beta-D-galactosyl-(1->3)-N-acetyl-beta-D-glucosaminyl-(1->3)-beta-D-galactosyl-(1->4)-beta-D-glucosyl-(11)-ceramide [RHEA:16046]
- UDP-alpha-D-galactose + N-acetyl-beta-D-glucosaminyl-(1->3)-beta-D-galactosyl-(1->4)-N-acetyl-beta-D-glucosaminyl-(1->3)-beta-D-galactosyl-(1->4)-beta-D-glucosyl-(11)-ceramide => H+ + UDP + beta-D-galactosyl-(1->3)-N-acetyl-beta-D-glucosaminyl-(1->3)-beta-D-galactosyl-(1->4)-N-acetyl-beta-D-glucosaminyl-(1->3)-beta-D-galactosyl-(1->4)-beta-D-glucosyl-(11')-N-acylsphing-4-enine [RHEA:41937]